Drug: Pazinaclone (USAN/INN)
KEGG drug D05378

[Properties]
  Formula: C25H23ClN4O4
  Exact mass: 478.1408
  Mol weight: 478.92

[Efficacy]
  Antianxiety

[Pathways of the targets]
  Neuroactive ligand-receptor interaction (hsa04080)
  GABAergic synapse (hsa04727)

[Interactions]
  Drug interaction

[Class]
  Neuropsychiatric agent
  DG01836  Non-benzodiazepine sedative-hypnotics

[Classification]
  Drug groups > Neuropsychiatric agent > DG01836  Non-benzodiazepine sedative-hypnotics
  Target-based classification of drugs > Ion channels > Ligand-gated ion channels > GABA (ionotropic) > GABR

[Cross-references]
  CAS: 103255-66-9
  PubChem: 47207054
  LigandBox: D05378
  NIKKAJI: J389.344H
